Dexamethasone Drug Metabolism Action Pathway (SMP0143652)

Organism: Homo sapiens
Category: Metabolite Pathway / Drug Action

Compounds and other labels in the diagram:
Dexamethasone